Caption: Working model of adenosine mediated intracellular signaling in corpus cavernosum. Adenosine induces synthesis of both, cGMP and cAMP, in corpus cavernosum. cAMP induction is mediated through A2B receptor on smooth muscle cells. Induction of cGMP by adenosine is most possibly mediated by activation of nitric oxide (NO) synthesis in endothelial cells through A2B receptor signaling. NO upon diffusing into smooth muscle cells may induce cGMP. Both, cAMP and cGMP, activate their downstream kinases, PKA and PKG, respectively, which in turn phosphorylate their downstream targets resulting in a decrease in intracellular Ca+2 concentration that leads to smooth muscle relaxation. PKG also phosphorylates RhoA and inhibits RhoA-Rho kinase signaling pathway, thereby contributing to smooth muscle relaxation.
Paper: Role of Adenosine Signaling in Penile Erection and Erectile Disorders. Prasad V. Phatarpekar, et al. J Sex Med. ;7(11):3553-3564. PMC2906687, F2
Pathway figure: Working model of adenosine mediated intracellular signaling in corpus cavernosum
